bisphenol AF
Mus musculus, Comparative Toxicogenomics Database, MeSH C583074

Bisphenol AF affects the splicing of mRNA:
- Abl1, Ago4, Alkbh1, Anapc1, Aspm, Atm, Atr, Bub1, Bub1b, Ccne1, Cdc20, Cdc45, Cdc5l, Cdc7, Cenph, Cep164, Cep63, Cit, Cntd1, Csnk2a1, Dclre1a, Ddx11, Dmc1, Dync1h1, Ercc6l2, Espl1, Eya1, Fancd2, Fanci, Gins4, Gtf2h1, Hdac9, Hecw2, Helq, Hfm1, Hira, Huwe1, Ino80, Kdm2a, Lrrk1, Marf1, Mau2, Mcmdc2, Mlh1, Mms19, Msto1, Nabp1, Ncapd3, Ndc1, Neil1, Nhej1, Nipbl, Npas2, Npm1, Nsun2, Otub1, Parp9, Pibf1, Pif1, Plcb1, Pms2, Pogz, Pold2, Poli, Prkdc, Psmc3ip, Psrc1, Pttg1, Pum1, Rad51, Rad52, Rag1, Rbbp8, Rbm17, Rev1, Rif1, Rtel1, Setdb2, Setx, Shprh, Smc1b, Smc4, Spag5, Sprtn, Srpk1, Sun1, Supt16, Sycp2, Taok1, Taok3, Tdrd9, Thoc1, Ticrr, Top2b, Top3b, Top6bl, Topaz1, Tpr, Ube2t, Ubr2, Uchl5, Uimc1, Upf1, Usp28, Usp3, Usp47, Usp9x, Wrn, Xpc, Zw10, Zwint (PMID 36464114)

Bisphenol AF results in decreased expression of mRNA:
- Abra, Aldh1a3, Aplnr, Camk2b, Csf1r, Havcr1, Hhatl, Il17rb, Lmod2, Lrtm1, Map3k7cl, Myf6, Pacsin1, Padi2, Scrg1, Timd4, Ucma, Vwa2 (PMID 34850234)
- Bmal1, Cldn5, Cmklr1, Col5a3, Col6a3, Galnt6, Hspa1a, Hspa1b, Hspa8, Mtss2, Nr4a3, Rpl10-ps1, Rpl10-ps3, Rpl41, Spp1, Tpm4 (PMID 37611474)
- Ar, Dmc1, Fshr, H2ax, Hsd3b1, Pou5f2, Sycp3 (PMID 36098747)
- Acaca, Dgat1, G6pc1, Mogat1, Pparg, Scd1 (PMID 30145421)
- Angpt1, Cyp19a1, Hif1a, Il6, Tnf, Vegfa (PMID 38043716)
- Ccl11, Ccl2, Fbn1, Fos (PMID 36881955)
- Cyp11a1, Esr2, Mmp9 (PMID 30675821)
- Cyp17a1, Scarb1, Star (PMID 29575470)
- Il10 (PMID 37216864)

Bisphenol AF results in increased expression of mRNA:
- Bbc3, Ca6, Ccng1, Cth, Derl3, Fas, Il12b, Inhbe, Mmp12, Mmp13, Serpine2, TNFRSF10A, Trp53inp1, Vnn1 (PMID 34850234)
- Camk2b, Eef2k, Esrrb, Kcnh2, Nek7, Ppm1k, Selenbp2, Smarca2, Smim5, Sv2a, Zc3h6, Zfp950 (PMID 37611474)
- Aim2, Ccl2, Cd4, Cd86, Ifnb1, Ifng, Tnf (PMID 37216864)
- Cpt1a, Nr0b2, Nr1h4, Pklr, Slc2a2 (PMID 30145421)
- Cyp19a1, Esr2, Foxl2, Rspo1 (PMID 36098747)
- Cyp26a1, Fmo2, Ihh, Srd5a1 (PMID 36881955)
- Esr1, Ltf, Pgr (PMID 30675821)
- Gper1, Itpr1, Mef2c (PMID 31981723)
- Ang2 (PMID 38043716)

Bisphenol AF affects the expression of mRNA:
- Ihh, Klf4, Meiob, Msh4, Msx2, Rnf212, Sox2, Stra8, Sun1, Sycp1, Tet1, Tfap2c (PMID 36464114)
- Calm1, Gata4, Myh7, Nos3, Plcb1 (PMID 31981723)
- Arhgap35, Racgap1 (PMID 36625514)

Bisphenol AF results in decreased expression of protein:
- Bcl2, Cyp19a1, Hif1a, Nfe2l2, Sirt1, Vegfa (PMID 38043716)
- Fshb, H2ax, Hsd3b1, Lhb, Sycp3 (PMID 36098747)
- Dlg4, Esr1, Esr2, Syn1 (PMID 34134381)
- Cyp11a1, Scarb1 (PMID 29575470)
- Nkap (PMID 37216864)

Bisphenol AF results in increased expression of protein:
- Gper1, Itpr1, Myh7b, Nos3 (PMID 31981723)
- Bax, Ptgs2, Rela (PMID 38043716)
- Hmox1, Nox4, Sod2 (PMID 34134381)
- Esr2 (PMID 27634370)
- Gpt (PMID 36632902)
- Srd5a1 (PMID 36881955)

Bisphenol AF affects the expression of protein:
- Myh7b, Plcb1 (PMID 31981723)

Bisphenol AF results in increased cleavage of protein:
- Casp3 (PMID 38043716)

Bisphenol AF results in decreased activity of protein:
- Cat (PMID 38043716)

Bisphenol AF results in increased expression of protein alternative form:
- Esr2 (PMID 27634370)

Bisphenol AF binds to protein modified form:
- Ppara (PMID 29128640)

Interactions in context:
- [Dietary Fats co-treated with bisphenol AF] results in increased expression of CHKA mRNA (PMID 36632902)
- [Dietary Fats co-treated with bisphenol AF] results in increased expression of CYP2C55 mRNA (PMID 36632902)
- [Dietary Fats co-treated with bisphenol AF] results in decreased expression of CYP4A10 mRNA (PMID 36632902)
- [Dietary Fats co-treated with bisphenol AF] results in decreased expression of CYP4A14 mRNA (PMID 36632902)
- [Dietary Fats co-treated with bisphenol AF] results in increased expression of CYP4A31 mRNA (PMID 36632902)
- [Dietary Fats co-treated with bisphenol AF] results in increased expression of CYP7A1 mRNA (PMID 36632902)
- ESR2 protein alternative form inhibits the reaction [bisphenol AF results in increased expression of ESR2 protein] (PMID 27634370)
- NCOA1 protein promotes the reaction [bisphenol AF results in increased expression of ESR2 protein] (PMID 27634370)
- NCOA2 protein promotes the reaction [bisphenol AF results in increased expression of ESR2 protein] (PMID 27634370)
- NCOA3 protein promotes the reaction [bisphenol AF results in increased expression of ESR2 protein] (PMID 27634370)
- [Dietary Fats co-treated with bisphenol AF] results in increased expression of ETNPPL mRNA (PMID 36632902)
- [Dietary Fats co-treated with bisphenol AF] results in increased expression of FASN mRNA (PMID 36632902)
- [Dietary Fats co-treated with bisphenol AF] results in decreased expression of GPCPD1 mRNA (PMID 36632902)
- 4-(6-bromo-1,3-benzodioxol-5-yl)-3a,4,5,9b-3H-cyclopenta(c)quinoline inhibits the reaction [bisphenol AF results in increased expression of GPER1 mRNA] (PMID 31981723)
- 4-(6-bromo-1,3-benzodioxol-5-yl)-3a,4,5,9b-3H-cyclopenta(c)quinoline inhibits the reaction [bisphenol AF results in increased expression of GPER1 protein] (PMID 31981723)
- Fulvestrant inhibits the reaction [bisphenol AF results in decreased expression of H2AX protein] (PMID 36098747)
- Fulvestrant inhibits the reaction [bisphenol AF results in decreased expression of HSD3B1 protein] (PMID 36098747)
- 4-(6-bromo-1,3-benzodioxol-5-yl)-3a,4,5,9b-3H-cyclopenta(c)quinoline inhibits the reaction [bisphenol AF affects the expression of MYH7B mRNA] (PMID 31981723)
- 4-(6-bromo-1,3-benzodioxol-5-yl)-3a,4,5,9b-3H-cyclopenta(c)quinoline inhibits the reaction [bisphenol AF affects the expression of MYH7B protein] (PMID 31981723)
- bisphenol AF binds to and results in decreased activity of NR1I2 protein (PMID 33049310)
- [Dietary Fats co-treated with bisphenol AF] results in decreased expression of PLA2G12A mRNA (PMID 36632902)
- [Dietary Fats co-treated with bisphenol AF] results in increased expression of PNPLA3 mRNA (PMID 36632902)
- bisphenol AF binds to and results in increased activity of PPARG protein (PMID 33049310)

Effects on cell and tissue processes:
- bisphenol AF results in increased apoptotic chromosome condensation, in Brain, Neurons (PMID 37023647)
- [Dietary Fats co-treated with bisphenol AF] affects bile acid metabolic process, in Liver (PMID 36632902)
- [[Dietary Fats co-treated with bisphenol AF] affects bile acid metabolic process] which results in increased abundance of Bile Acids and Salts, in Liver (PMID 36632902)
- bisphenol AF inhibits the reaction [Chorionic Gonadotropin results in increased cAMP biosynthetic process], in Leydig Cells, Cell Line, Tumor (PMID 29575470)
- bisphenol AF affects cell cycle, in Spermatogonia, Cell Line (PMID 27633978)
- bisphenol AF results in increased cell death, in Spermatogonia, Cell Line (PMID 36625514)
- bisphenol AF results in decreased cell redox homeostasis, in Hippocampus (PMID 34134381)
- bisphenol AF affects cellular response to DNA damage stimulus, in Spermatogonia, Cell Line (PMID 27633978)
- bisphenol AF affects cellular response to xenobiotic stimulus, in Liver (PMID 30145421)
- [bisphenol AF affects cellular response to xenobiotic stimulus] which results in decreased abundance of Glucose, in Liver (PMID 30145421)
- [bisphenol AF affects cellular response to xenobiotic stimulus] which results in decreased abundance of Glycogen, in Liver (PMID 30145421)
- [bisphenol AF affects cellular response to xenobiotic stimulus] which results in decreased abundance of Lipids, in Liver (PMID 30145421)
- [bisphenol AF affects cellular response to xenobiotic stimulus] which results in increased abundance of Glutamic Acid, in Liver (PMID 30145421)
- [bisphenol AF affects cellular response to xenobiotic stimulus] which results in increased abundance of Glutamine, in Liver (PMID 30145421)
- [bisphenol AF affects cellular response to xenobiotic stimulus] which results in increased abundance of Inosine, in Liver (PMID 30145421)
- [bisphenol AF affects cellular response to xenobiotic stimulus] which results in increased abundance of Isoleucine, in Liver (PMID 30145421)
- [bisphenol AF affects cellular response to xenobiotic stimulus] which results in increased abundance of Phosphorylcholine, in Liver (PMID 30145421)
- bisphenol AF results in decreased cholesterol biosynthetic process, in Liver (PMID 30145421)
- [Dietary Fats co-treated with bisphenol AF] affects cholesterol metabolic process, in Liver (PMID 36632902)
- [[Dietary Fats co-treated with bisphenol AF] affects cholesterol metabolic process] which results in decreased abundance of Cholesterol, in Liver (PMID 36632902)
- [[Dietary Fats co-treated with bisphenol AF] affects cholesterol metabolic process] which results in decreased abundance of Cholesterol Esters, in Liver (PMID 36632902)
- bisphenol AF results in decreased chondrocyte differentiation, in Embryo, Mammalian, Forelimb, Cells, Cultured (PMID 34850234)
- bisphenol AF affects cytoskeleton organization, in Spermatogonia, Cell Line (PMID 27633978)
- bisphenol AF affects cytoskeleton organization, in Spermatogonia, Cell Line, Cytoskeleton (PMID 36625514)
- Y 27632 inhibits the reaction [bisphenol AF affects cytoskeleton organization], in Spermatogonia, Cell Line, Cytoskeleton (PMID 36625514)
- bisphenol AF results in decreased dendrite arborization, in CA1 Region, Hippocampal, Pyramidal Cells (PMID 34134381)
- bisphenol AF results in decreased dendrite arborization, in Dentate Gyrus, Neurons (PMID 34134381)
- bisphenol AF affects DNA methylation on cytosine, in Fetus, Germ Cells (PMID 36464114)
- [bisphenol AF affects DNA methylation on cytosine] which results in increased abundance of 5-hydroxymethyl-2'-deoxycytidine, in Fetus, Germ Cells (PMID 36464114)
- bisphenol AF results in increased DNA modification, in Germ Cells (PMID 36464114)
- [bisphenol AF results in increased DNA modification] which results in increased abundance of 8-Hydroxy-2'-Deoxyguanosine, in Germ Cells (PMID 36464114)
- bisphenol AF results in decreased embryo implantation, in Uterus, Embryo, Mammalian (PMID 38043716)
- bisphenol AF results in decreased endochondral ossification, in Embryo, Mammalian, Forelimb, Cells, Cultured (PMID 34850234)
- bisphenol AF affects fatty acid biosynthetic process, in Liver (PMID 30145421)
- [bisphenol AF affects fatty acid biosynthetic process] which results in decreased abundance of behenic acid, in Liver (PMID 30145421)
- [bisphenol AF affects fatty acid biosynthetic process] which results in decreased abundance of Eicosanoic Acids, in Liver (PMID 30145421)
- [bisphenol AF affects fatty acid biosynthetic process] which results in decreased abundance of lignoceric acid, in Liver (PMID 30145421)
- [bisphenol AF affects fatty acid biosynthetic process] which results in decreased abundance of Myristic Acid, in Liver (PMID 30145421)
- [bisphenol AF affects fatty acid biosynthetic process] which results in decreased abundance of Palmitic Acid, in Liver (PMID 30145421)
- [Dietary Fats co-treated with bisphenol AF] affects fatty acid metabolic process, in Liver (PMID 36632902)
- bisphenol AF affects female meiosis chromosome separation, in Fetus, Oocytes (PMID 36464114)
- bisphenol AF results in decreased Leydig cell differentiation, in Testis (PMID 36098747)
- bisphenol AF results in decreased Leydig cell differentiation, in Testis, Leydig Cells (PMID 37216864)
- [bisphenol AF results in decreased Leydig cell differentiation] which results in decreased expression of HSD3B1 protein, in Testis, Leydig Cells (PMID 37216864)
- [Dietary Fats co-treated with bisphenol AF] affects lipid metabolic process, in Liver (PMID 36632902)
- [[Dietary Fats co-treated with bisphenol AF] affects lipid metabolic process] which results in decreased abundance of bis(monoacylglyceryl)phosphate, in Liver (PMID 36632902)
- [[Dietary Fats co-treated with bisphenol AF] affects lipid metabolic process] which results in decreased abundance of Diglycerides, in Liver (PMID 36632902)
- [[Dietary Fats co-treated with bisphenol AF] affects lipid metabolic process] which results in decreased abundance of Phosphatidylcholines analog, in Liver (PMID 36632902)
- [[Dietary Fats co-treated with bisphenol AF] affects lipid metabolic process] which results in decreased abundance of phosphatidylethanolamine, in Liver (PMID 36632902)
- [[Dietary Fats co-treated with bisphenol AF] affects lipid metabolic process] which results in decreased abundance of phosphatidylethanolamine analog, in Liver (PMID 36632902)
- [[Dietary Fats co-treated with bisphenol AF] affects lipid metabolic process] which results in decreased abundance of Phosphatidylserines, in Liver (PMID 36632902)
- [Dietary Fats co-treated with bisphenol AF] results in increased lipid oxidation, in Liver (PMID 36632902)
- [[Dietary Fats co-treated with bisphenol AF] results in increased lipid oxidation] which results in decreased abundance of Malondialdehyde, in Liver (PMID 36632902)
- bisphenol AF results in decreased locomotory exploration behavior (PMID 37023647)
- bisphenol AF results in decreased luteinization, in Ovary (PMID 30675821)
- [bisphenol AF results in decreased spermatogenesis] which results in decreased male germ cell proliferation, in Seminiferous Tubules (PMID 37216864)
- bisphenol AF results in increased mammary gland development, in Mammary Glands, Animal (PMID 30102602)
- [bisphenol AF affects oogenesis] which affects meiotic cell cycle, in Fetus, Oocytes (PMID 36464114)
- bisphenol AF affects meiotic cell cycle process, in Fetus (PMID 36464114)
- [bisphenol AF affects meiotic cell cycle process] which results in decreased meiotic prophase I, in Fetus, Oocytes (PMID 36464114)
- [bisphenol AF affects meiotic cell cycle process] which results in increased meiotic S phase, in Fetus, Oocytes (PMID 36464114)
- bisphenol AF results in increased modification of synaptic structure, in CA1 Region, Hippocampal (PMID 37023647)
- bisphenol AF results in increased modification of synaptic structure, in Dentate Gyrus (PMID 37023647)
- bisphenol AF affects monounsaturated fatty acid biosynthetic process, in Liver (PMID 30145421)
- [bisphenol AF affects monounsaturated fatty acid biosynthetic process] which results in decreased abundance of palmitoleic acid, in Liver (PMID 30145421)
- bisphenol AF results in increased negative regulation of angiogenesis, in Ovary, Corpus Luteum (PMID 38043716)
- bisphenol AF results in increased negative regulation of cell population proliferation, in Myocytes, Cardiac (PMID 31981723)
- bisphenol AF results in increased negative regulation of dendritic spine maintenance, in CA1 Region, Hippocampal, Pyramidal Cells (PMID 34134381)
- bisphenol AF results in increased negative regulation of dendritic spine maintenance, in Dentate Gyrus, Neurons (PMID 34134381)
- bisphenol AF results in increased negative regulation of estradiol secretion, in Blood, Serum (PMID 38043716)
- bisphenol AF results in increased negative regulation of multicellular organism growth, in Body Regions (PMID 34134381)
- bisphenol AF results in increased negative regulation of organ growth, in Ovary (PMID 30675821)
- bisphenol AF results in increased negative regulation of progesterone secretion, in Serum (PMID 30675821)
- bisphenol AF results in increased negative regulation of progesterone secretion, in Blood, Serum (PMID 38043716)
- bisphenol AF results in increased negative regulation of superoxide dismutase activity, in Ovary (PMID 38043716)
- bisphenol AF results in increased negative regulation of synaptic plasticity, in Hippocampus (PMID 34134381)
- bisphenol AF results in decreased neuron development, in Brain (PMID 37023647)
- bisphenol AF affects nucleus organization, in Spermatogonia, Cell Line, Cell Nucleus (PMID 36625514)
- CID2950007 promotes the reaction [bisphenol AF affects nucleus organization], in Spermatogonia, Cell Line, Cell Nucleus (PMID 36625514)
- Y 27632 inhibits the reaction [bisphenol AF affects nucleus organization], in Spermatogonia, Cell Line, Cell Nucleus (PMID 36625514)
- bisphenol AF affects oogenesis, in Fetus (PMID 36464114)
- bisphenol AF results in decreased osteoblast differentiation, in Embryo, Mammalian, Forelimb, Cells, Cultured (PMID 34850234)
- bisphenol AF results in increased ovarian follicle atresia, in Ovary (PMID 30675821)
- bisphenol AF affects ovarian follicle development, in Fetus, Ovarian Follicle (PMID 36464114)
- 4-(6-bromo-1,3-benzodioxol-5-yl)-3a,4,5,9b-3H-cyclopenta(c)quinoline inhibits the reaction [bisphenol AF results in increased positive regulation of cardiac muscle hypertrophy], in Myocytes, Cardiac (PMID 31981723)
- bisphenol AF results in increased positive regulation of cardiac muscle hypertrophy, in Myocytes, Cardiac (PMID 31981723)
- bisphenol AF results in increased positive regulation of nitric oxide biosynthetic process, in Myocytes, Cardiac (PMID 31981723)
- bisphenol AF inhibits the reaction [22-hydroxycholesterol results in increased positive regulation of progesterone biosynthetic process], in Leydig Cells, Cell Line, Tumor (PMID 29575470)
- bisphenol AF inhibits the reaction [Chorionic Gonadotropin results in increased positive regulation of progesterone biosynthetic process], in Leydig Cells, Cell Line, Tumor (PMID 29575470)
- bisphenol AF results in decreased primary ovarian follicle growth involved in double layer follicle stage, in Ovary (PMID 30675821)
- bisphenol AF affects regulation of actin filament organization, in Testis, Spermatogonia, Cells, Cultured, Actin Cytoskeleton (PMID 31750923)
- bisphenol AF results in increased regulation of cell cycle, in Testis, Spermatogonia, Cells, Cultured (PMID 31750923)
- bisphenol AF affects regulation of DNA biosynthetic process, in Testis, Spermatogonia, Cells, Cultured (PMID 31750923)
- bisphenol AF affects regulation of nucleus organization, in Testis, Spermatogonia, Cells, Cultured, Cell Nucleus (PMID 31750923)
- bisphenol AF affects regulatory T cell differentiation, in Spleen (PMID 37023647)
- bisphenol AF affects RNA splicing, in Fetus (PMID 36464114)
- bisphenol AF affects seminiferous tubule development, in Seminiferous Tubules (PMID 37216864)
- bisphenol AF results in decreased seminiferous tubule development, in Testis (PMID 36098747)
- [bisphenol AF results in decreased spermatogenesis] which results in decreased Sertoli cell development, in Seminiferous Tubules, Sertoli Cells (PMID 37216864)
- bisphenol AF results in decreased social behavior (PMID 37023647)
- bisphenol AF results in decreased spermatogenesis, in Epididymis (PMID 36098747)
- bisphenol AF results in decreased spermatogenesis, in Seminiferous Tubules, Spermatozoa (PMID 37216864)
- bisphenol AF results in decreased spermatogenesis, in Seminiferous Tubules (PMID 37216864)
- [bisphenol AF results in decreased spermatogenesis] which results in decreased expression of NKAP protein, in Seminiferous Tubules (PMID 37216864)
- bisphenol AF affects testosterone biosynthetic process, in Serum (PMID 36098747, 37216864)
- [bisphenol AF affects testosterone biosynthetic process] which results in decreased abundance of Testosterone, in Serum (PMID 36098747, 37216864)
- bisphenol AF affects thyroid hormone metabolic process, in Serum (PMID 36881955)
- [bisphenol AF affects thyroid hormone metabolic process] which results in decreased abundance of Triiodothyronine, in Serum (PMID 36881955)
- bisphenol AF results in decreased triglyceride biosynthetic process, in Liver (PMID 30145421)
- [Dietary Fats co-treated with bisphenol AF] affects triglyceride metabolic process, in Liver (PMID 36632902)
- [[Dietary Fats co-treated with bisphenol AF] affects triglyceride metabolic process] which results in decreased abundance of Triglycerides, in Liver (PMID 36632902)
- bisphenol AF affects uterine gland development, in Endometrium (PMID 36881955)
